Sodium Chloride
Danio rerio, Comparative Toxicogenomics Database, MeSH D012965

Effects on cell and tissue processes:
- Morphine inhibits the reaction [Sodium Chloride results in increased behavioral response to acetic acid induced pain], in Cornea (PMID 30496739)
- Oleanolic Acid inhibits the reaction [Sodium Chloride results in increased behavioral response to acetic acid induced pain], in Cornea (PMID 30496739)
- Sodium Chloride results in increased behavioral response to acetic acid induced pain, in Cornea (PMID 30496739)
